Organism: Salmonella choleraesuis (strain SC-B67)

Sub-pathway: N-acetyl-alpha-D-glucosamine 1-phosphate from alpha-D-glucosamine 6-phosphate (route II)
Step 2 of 2: Bifunctional protein GlmU, gene glmU (SCH_3775), UniProt Q57HY1, EC 2.7.7.23, 2.3.1.157
  alpha-D-glucosamine 1-phosphate + acetyl-CoA = N-acetyl-alpha-D-glucosamine 1-phosphate + CoA + H(+) [RHEA:13725]
  N-acetyl-alpha-D-glucosamine 1-phosphate + UTP + H(+) = UDP-N-acetyl-alpha-D-glucosamine + diphosphate [RHEA:13509]
  Cofactors: Mg(2+)
  Location: Cytoplasm
  Evidence for the pathway: by sequence model

Sub-pathway: UDP-N-acetyl-alpha-D-glucosamine from N-acetyl-alpha-D-glucosamine 1-phosphate
Step 1 of 1: Bifunctional protein GlmU, gene glmU (SCH_3775), UniProt Q57HY1, EC 2.7.7.23, 2.3.1.157
  alpha-D-glucosamine 1-phosphate + acetyl-CoA = N-acetyl-alpha-D-glucosamine 1-phosphate + CoA + H(+) [RHEA:13725]
  N-acetyl-alpha-D-glucosamine 1-phosphate + UTP + H(+) = UDP-N-acetyl-alpha-D-glucosamine + diphosphate [RHEA:13509]
  Cofactors: Mg(2+)
  Location: Cytoplasm
  Evidence for the pathway: by sequence model

Pathway: UDP-N-acetyl-alpha-D-glucosamine biosynthesis (nucleotide-sugar biosynthesis) in Salmonella choleraesuis (strain SC-B67).
